IL10R (IL10R(A +B subunits))
Signalling relations curated in SPIKE. Organism: Homo sapiens.
Receptor for the interlukin 10 ligand

Complex with members: IL10RA, IL10RB
Upstream: IL10 activates (+) IL10R by physical interaction, acting on IL10RA [Zhou 2001, PMID 11591769]
Downstream: IL10R activates (+) TYK2 by phosphorylation [Zhou 2001, PMID 11591769]
Downstream: IL10R activates (+) JAK1 by phosphorylation [Zhou 2001, PMID 11591769]